PARD6B: pathway-derived functional interactions
Reactome functional interaction network. Organism: Homo sapiens.

PARD6B is acted on by [expression control] NR3C1, RAD21.
PARD6B is functionally linked, without direction, to [same complex, shared input] F11R.
PARD6B is functionally linked, without direction, to [same complex] PARD3, PRKCI.